HLX (H2.0 like homeobox)
Homo sapiens, TRRUST v2

Content: regulatory links found by sentence-based text mining and checked by hand

Targets, direction not stated (2):
- BTG1 (BTG anti-proliferation factor 1): PMID 22897850
- PAK1 (p21 (RAC1) activated kinase 1): PMID 22897850
